# O1a-O7a:*-C7a:C1d-C1d
KEGG reaction class RC03562 (atom-type changes at the reaction centre, the different atoms and the matched atoms)

## Substrate-product pairs
- Cucurbitacin C / Deacetylcucurbitacin C
- Cucurbitacin B / Cucurbitacin D
- Cucurbitacin E / Cucurbitacin I

## Reactions
- Deacetylcucurbitacin C + Acetyl-CoA <=> Cucurbitacin C + CoA (R12845)
- Cucurbitacin D + Acetyl-CoA <=> Cucurbitacin B + CoA (R12840)
- Cucurbitacin I + Acetyl-CoA <=> Cucurbitacin E + CoA (R12841)
